MNXR174634: Mg2+-ATPase

Reaction: H(+) (MNXM1) [side 1] + ADP (MNXM40333) [side 1] + 1-docosanoyl-2-(9Z,12Z-octadecadienoyl)-sn-glycero-3-phosphocholine (MNXM70354) [side 2] + phosphate (MNXM9) [side 1] = ATP (MNXM3) [side 1] + 1-docosanoyl-2-(9Z,12Z-octadecadienoyl)-sn-glycero-3-phosphocholine (MNXM70354) [side 1] + H2O (WATER) [side 1]
Mass and charge balanced. Transport between compartments.
Compounds:
- H(+) (MNXM1; mnx:PROTON), H, charge 1, SMILES [H+]
- ADP (MNXM40333; chebi:456216), C10H12N5O10P2, charge -3, SMILES NC1=NC=NC2=C1N=CN2[C@@H]1O[C@H](COP(=O)([O-])OP(=O)([O-])[O-])[C@@H](O)[C@H]1O
- 1-docosanoyl-2-(9Z,12Z-octadecadienoyl)-sn-glycero-3-phosphocholine (MNXM70354; slm:000012789), C48H92NO8P, charge 0, SMILES CCCCC/C=C\C/C=C\CCCCCCCC(=O)O[C@H](COC(=O)CCCCCCCCCCCCCCCCCCCCC)COP(=O)([O-])OCC[N+](C)(C)C
- phosphate (MNXM9; chebi:43474), HO4P, charge -2, SMILES [H]OP(=O)([O-])[O-]
- ATP (MNXM3; chebi:30616), C10H12N5O13P3, charge -4, SMILES NC1=NC=NC2=C1N=CN2[C@@H]1O[C@H](COP(=O)([O-])OP(=O)([O-])OP(=O)([O-])[O-])[C@@H](O)[C@H]1O
- H2O (WATER; mnx:WATER), H2O, charge 0, SMILES [H]O[H]
EC numbers: 3.6.3.1 (Transferred entry: 7.6.2.1)

The same reaction in each source database:
- ModelSEED rxn18307 (Mg2+-ATPase; 3.6.3.1-RXN.ce.metaexp.CPD-8379_CPD-8379; ATP phosphohydrolase (phospholipid-flipping); aminophospholipid-transporting ATPase; flippase; phospholipid-translocating ATPase): H2O [inside] + ATP [inside] + 1-22:0-2-18:2-phosphatidylcholine [inside] = ADP [inside] + Phosphate [inside] + H+ [inside] + 1-22:0-2-18:2-phosphatidylcholine [outside]
